Caption: The current view of the sorgoleone biosynthetic pathway is shown.
Paper: Probing allelochemical biosynthesis in sorghum root hairs. Scott R Baerson, et al. Plant Signal Behav. 2008 Sep;3(9):667-670. PMC2634551, F1
Pathway figure: The current view of the sorgoleone biosynthetic pathway is shown
